Reaction: 9 NADH (MNXM10) + 10 acetyl-CoA (MNXM1104266) + 6 FADH2 (MNXM1105762) + 25 H(+) (MNXM1) = 6 FAD (MNXM1364149) + 5Z,8Z,11Z-Eicosatrienoyl Coenzyme A (MNXM1371777) + 9 CoA (MNXM727276) + 9 NAD(+) (MNXM8) + 9 H2O (WATER)
Mass and charge balanced.
Compounds:
- NADH (MNXM10; chebi:57945), C21H27N7O14P2, charge -2, SMILES NC(=O)C1=CN([C@@H]2O[C@H](COP(=O)([O-])OP(=O)([O-])OC[C@H]3O[C@@H](N4C=NC5=C4N=CN=C5N)[C@H](O)[C@@H]3O)[C@@H](O)[C@H]2O)C=CC1
- acetyl-CoA (MNXM1104266; chebi:57288), C23H34N7O17P3S, charge -4, SMILES CC(=O)SCCNC(=O)CCNC(=O)[C@H](O)C(C)(C)COP(=O)([O-])OP(=O)([O-])OC[C@H]1O[C@@H](N2C=NC3=C2N=CN=C3N)[C@H](O)[C@@H]1OP(=O)([O-])[O-]
- FADH2 (MNXM1105762; chebi:58307), C27H33N9O15P2, charge -2, SMILES CC1=CC2=C(C=C1C)N(C[C@H](O)[C@H](O)[C@H](O)COP(=O)([O-])OP(=O)([O-])OC[C@H]1O[C@@H](N3C=NC4=C3N=CN=C4N)[C@H](O)[C@@H]1O)C1=C(N2)C(=O)NC(=O)N1
- H(+) (MNXM1; mnx:PROTON), H, charge 1, SMILES [H+]
- FAD (MNXM1364149; chebi:57692), C27H33N9O15P2, charge 0, SMILES CC1=CC2=C(C=C1C)N(C[C@H](O)[C@H](O)[C@H](O)COP(=O)(O)OP(=O)(O)OC[C@H]1O[C@@H](N3C=NC4=C3N=CN=C4N)[C@H](O)[C@@H]1O)C1=NC(=O)NC(=O)C1=N2
- 5Z,8Z,11Z-Eicosatrienoyl Coenzyme A (MNXM1371777; biggM:M00101), C41H68N7O17P3S, charge 0, SMILES CCCCCCCC/C=C\C/C=C\C/C=C\CCCC(=O)SCCNC(=O)CCNC(=O)[C@H](O)C(C)(C)COP(=O)(O)OP(=O)(O)OC[C@H]1O[C@@H](N2C=NC3=C2N=CN=C3N)C(O)C1OP(=O)(O)O
- CoA (MNXM727276; chebi:57287), C21H32N7O16P3S, charge -4, SMILES CC(C)(COP(=O)([O-])OP(=O)([O-])OC[C@H]1O[C@@H](N2C=NC3=C2N=CN=C3N)[C@H](O)[C@@H]1OP(=O)([O-])[O-])[C@@H](O)C(=O)NCCC(=O)NCCS
- NAD(+) (MNXM8; chebi:57540), C21H26N7O14P2, charge -1, SMILES NC(=O)C1=CC=C[N+]([C@@H]2O[C@H](COP(=O)([O-])OP(=O)([O-])OC[C@H]3O[C@@H](N4C=NC5=C4N=CN=C5N)[C@H](O)[C@@H]3O)[C@@H](O)[C@H]2O)=C1
- H2O (WATER; mnx:WATER), H2O, charge 0, SMILES [H]O[H]

The same reaction in each source database:
- BiGG: 10 Acetyl-CoA + 6 Flavin adenine dinucleotide reduced + 9 H+ + 9 Nicotinamide adenine dinucleotide - reduced = 9 Coenzyme A + 6 Flavin adenine dinucleotide oxidized + 9 H2O H2O + 9 Nicotinamide adenine dinucleotide + 5Z,8Z,11Z-Eicosatrienoyl Coenzyme A

Names: Enoyl Coenzyme A Hydratase

Source identifiers: BiGG HMR_3414
MetaNetX MNXR158691
